Olfactomedin-4 improves cutaneous wound healing by promoting skin cell proliferation and migration through POU5F1/OCT4 and ESR1 signalling cascades
Olfactomedin-4 improves cutaneous wound healing by promoting skin cell proliferation and migration through POU5F1/OCT4 and ESR1 signalling cascades. Mariliis Klaas, et al. Cell Mol Life Sci. 2022;79(3):157. PMC8882121, F6

Proteomics analysis of OLFM4 stimulation in keratinocytes. Primary human keratinocytes were stimulated with 1 µg/ml recombinant OLFM4 protein for 24 h before being subjected to protein lysis and mass spectrometry analysis. The combined canonical pathway genes detected from proteomics analysis of OLFM4-stimulated keratinocytes are shown. Upper numbers indicate log2FC and lower p value for proteomics analysis, n = 3

Text mining of the figure suggests these Homo sapiens genes: PLCD1, IGFBP7, CDK2, STXBP2, TUBB6, RAC2, ANXA2, EPHA2, RHOG, MAPK14, RHOA, PTEN, CUL3, GSN, TXN, RPTOR, EFNB1, CTSB, RAF1, TGFB1, PLD2, PROX1, PRKACA, ALDOA, ACTN4, MSN, CLTC, ARPC2, VCP, RALA
Text mining of the figure suggests these Mus musculus genes: Plcd1, Igfbp7, Cdk2, Stxbp2, Tubb6, Rac2, Anxa2, Epha2, Rhog, Mapk14, Rhoa, Pten, Cul3, Gsn, Rptor, Efnb1, Ctsb, Raf1, Tgfb1, Pld2, Prox1, Prkaca, Aldoa, Actn4, Msn, Cltc, Arpc2, Vcp, Rala
